ATP-utilizing chromatin assembly and remodeling factor (hACF) complex

Organism: Homo sapiens

Subunits
Bromodomain adjacent to zinc finger domain protein 1A (BAZ1A, UniProt Q9NRL2). Component of the ACF complex, an ATP-dependent chromatin remodeling complex, that regulates spacing of nucleosomes using ATP to generate evenly spaced nucleosomes along the chromatin. The ATPase activity of the complex is regulated by the length of flanking DNA. Also involved in facilitating the DNA replication process. BAZ1A is the accessory, non-catalytic subunit of the complex which can enhance and direct the process provided by the ATPase subunit, SMARCA5, probably through targeting pericentromeric heterochromatin in late S phase. Moves end-positioned nucleosomes to a predominantly central position. May have a role in nuclear receptor-mediated transcription repression.
SWI/SNF-related matrix-associated actin-dependent regulator of chromatin subfamily A member 5 (SMARCA5, UniProt O60264), EC 3.6.4.-. Helicase that possesses intrinsic ATP-dependent nucleosome-remodeling activity. Complexes containing SMARCA5 are capable of forming ordered nucleosome arrays on chromatin; this may require intact histone H4 tails. Also required for replication of pericentric heterochromatin in S-phase specifically in conjunction with BAZ1A. Probably plays a role in repression of polI dependent transcription of the rDNA locus, through the recruitment of the SIN3/HDAC1 corepressor complex to the rDNA promoter. Essential component of the WICH complex, a chromatin remodeling complex that mobilizes nucleosomes and reconfigures irregular chromatin to a regular nucleosomal array structure. The WICH complex regulates the transcription of various genes, has a role in RNA polymerase I and RNA polymerase III transcription, mediates the histone H2AX phosphorylation at 'Tyr-142', and is involved in the maintenance of chromatin structures during DNA replication processes. Essential component of the NoRC (nucleolar remodeling complex) complex, a complex that mediates silencing of a fraction of rDNA by recruiting histone-modifying enzymes and DNA methyltransferases, leading to heterochromatin formation and transcriptional silencing.